Worldwide flavor enhancer monosodium glutamate combined with high lipid diet provokes metabolic alterations and systemic anomalies: An overview
Worldwide flavor enhancer monosodium glutamate combined with high lipid diet provokes metabolic alterations and systemic anomalies: An overview. Arnab Banerjee, et al. Toxicol Rep. 2021;8:938-961. PMC8120859, F4

Hypothetical target pathway of the deleterious impact of savory tastant in HLD as a part of ready-made foods with their alarming impact (the black upward arrow indicates increase and red downward arrow indicates decrease).

Possible Mus musculus genes, matched automatically to the figure's text: Os, Msg, Hld
